MNXR120938: reaction in the MetaNetX namespace

Reaction: diphosphate (MNXM11) + (31R)-8,12-diethylbacteriochlorophyll e (MNXM165288) = (2E,6E)-farnesyl diphosphate (MNXM1363833) + (31R)-8,12-diethyl-71-hydroxybacteriochlorophyllide c (MNXM163619)
Not balanced or not checked.
EC numbers: 2.5.1.bl

The same reaction in each source database:
- MetaCyc RXN-17466: (31R)-8,12-diethylbacteriochlorophyllide e + (2E,6E)-farnesyl diphosphate + H+ => (31R)-8,12-diethylbacteriochlorophyll e + diphosphate
